Upregulation of a marine fungal biosynthetic gene cluster by an endobacterial symbiont
Upregulation of a marine fungal biosynthetic gene cluster by an endobacterial symbiont. Mingwei Shao, et al. Commun Biol. 2020;3:527. PMC7511336, F3

a Genetic organization of the spiromarmycin biosynthetic gene cluster. b According to the 13C-labeling experimental results and bioinformatics analysis, we propose a reasonable biosynthetic pathway of spiromarmycin.
